IPP1 (SGD:S000000215)
Organism: Saccharomyces cerevisiae S288C
Type: Gene Ontology causal activity model

Annotated activities:
- IPP1 has inorganic diphosphate phosphatase activity [PMID 8224193]
- IPP1 acts in phosphate-containing compound metabolic process [PMID 8224193]
Other statements:
- IPP1 (located in cytoplasm) [PMID 14562095]
- IPP1 (located in nucleus) [PMID 14562095]